Organism: Shewanella baltica (strain OS195)

Member: 2-succinyl-5-enolpyruvyl-6-hydroxy-3-cyclohexene-1-carboxylate synthase, gene menD (Sbal195_4288), UniProt A9KU65, EC 2.2.1.9
  isochorismate + 2-oxoglutarate + H(+) = 5-enolpyruvoyl-6-hydroxy-2-succinyl-cyclohex-3-ene-1-carboxylate + CO2 [RHEA:25593]
  Cofactors: Mg(2+), Mn(2+), thiamine diphosphate
  Evidence for the pathway: by sequence model

Sub-pathway: menaquinol from 1,4-dihydroxy-2-naphthoate
Step 2 of 2: Ubiquinone/menaquinone biosynthesis C-methyltransferase UbiE, gene ubiE (Sbal195_0431), UniProt A9KYL8, EC 2.1.1.163, 2.1.1.201
  a 2-demethylmenaquinol + S-adenosyl-L-methionine = a menaquinol + S-adenosyl-L-homocysteine + H(+) [RHEA:42640]
  a 2-methoxy-6-(all-trans-polyprenyl)benzene-1,4-diol + S-adenosyl-L-methionine = a 5-methoxy-2-methyl-3-(all-trans-polyprenyl)benzene-1,4-diol + S-adenosyl-L-homocysteine + H(+) [RHEA:28286]
  Function: Methyltransferase required for the conversion of demethylmenaquinol (DMKH2) to menaquinol (MKH2) and the conversion of 2-polyprenyl-6-methoxy-1,4-benzoquinol (DDMQH2) to 2-polyprenyl-3-methyl-6-methoxy-1,4-benzoquinol (DMQH2).
  Evidence for the pathway: by sequence model

Pathway: menaquinone biosynthesis (quinol/quinone metabolism) in Shewanella baltica (strain OS195).
